# Ribonucleoside-diphosphate reductase 1 subunit alpha (nrdA, b2234, UniProt P00452); also called Protein B1, Ribonucleoside-diphosphate reductase 1 R1 subunit, Ribonucleotide reductase 1

Organism: Escherichia coli K-12 MG1655
EC: 1.17.4.1
General function: Involved in oxidation-reduction process
Specific function: Provides the precursors necessary for DNA synthesis. Catalyzes the biosynthesis of deoxyribonucleotides from the corresponding ribonucleotides. R1 contains the binding sites for both substrates and allosteric effectors and carries out the actual reduction of the ribonucleotide. It also provides redox- active cysteines

## Reactions
dADP + Thioredoxin disulfide + Water <=> Thioredoxin + ADP
dUDP + Thioredoxin disulfide + Water <=> Thioredoxin + Uridine 5'-diphosphate
dGDP + Thioredoxin disulfide + Water <=> Guanosine diphosphate + Thioredoxin
dCDP + Thioredoxin disulfide + Water <=> Thioredoxin + CDP
2'-Deoxyribonucleoside diphosphate + Thioredoxin disulfide + Water <=> Ribonucleoside diphosphate + Thioredoxin
CDP + reduced thioredoxin => Water + oxidized thioredoxin + dCDP
ADP + Reduced Thioredoxin => dADP + Water + Oxidized Thioredoxin
Guanosine diphosphate + Reduced Thioredoxin => dGDP + Water + Oxidized Thioredoxin
CDP + Reduced Thioredoxin => dCDP + Water + Oxidized Thioredoxin
Reduced Thioredoxin + Uridine 5'-diphosphate => dUDP + Water + Oxidized Thioredoxin
2'-deoxyribonucleoside diphosphate + thioredoxin disulfide + Water => ribonucleoside diphosphate + thioredoxin

## Metabolites
ADP; CDP; dADP; dCDP; dGDP; dUDP; Guanosine diphosphate; Thioredoxin; Uridine 5'-diphosphate; Water

## Gene Ontology
Component: macromolecular complex; protein complex; ribonucleoside-diphosphate reductase complex
Function: adenyl nucleotide binding; adenyl ribonucleotide binding; ATP binding; binding; catalytic activity; nucleoside binding; oxidoreductase activity; oxidoreductase activity, acting on CH or CH2 groups; oxidoreductase activity, acting on CH or CH2 groups, disulfide as acceptor; protein binding; purine nucleoside binding; ribonucleoside-diphosphate reductase activity
Process: cellular macromolecule metabolic process; DNA metabolic process; DNA replication; macromolecule metabolic process; metabolic process; oxidation reduction

## References
PMID 2663852, PMID 10493864, PMID 9278503, PMID 6087316, PMID 8702814, PMID 9309223, PMID 16738553, PMID 3287341, PMID 9395490, PMID 3894026, PMID 8052308, PMID 9205837, PMID 18723842